Xenobiotic detoxification enabled by efflux complex AcrABZ-TolC (E.coli)
Organism: Escherichia coli K-12
Type: Gene Ontology causal activity model
Gene products: AcrA, AcrB, AcrR, AcrZ, TolC

Activities in causal order:
1. DNA-binding transcription factor activity, enabled by AcrR [PMID 36416552]
   input: AcrA [PMID 36416552]; AcrB [PMID 36416552]
   small-molecule inhibitor (-): putrescine; cadaverine
   indirectly negatively regulates (-) step 2 (efflux pump complex efflux transmembrane transporter activity) [PMID 36416552]

2. efflux transmembrane transporter activity, enabled by efflux pump complex (made of AcrA, AcrB, AcrZ, TolC) [PMID 15155734]
   beta-lactam antibiotic (located in cytoplasm) => beta-lactam antibiotic (located in extracellular region) [PMID 15155734, PMID 15228545]
   occurs in: cell envelope [PMID 15228545]
   part of: xenobiotic export from cell [PMID 15228545]